Molybdopterin biosynthesis in Pseudomonas savastanoi pv. phaseolicola (strain 1448A / Race 6) (Pseudomonas syringae pv. phaseolicola (strain 1448A / Race 6))

Class: Cofactor biosynthesis

Member: GTP 3',8-cyclase, gene moaA (PSPPH_2841), UniProt Q48HV8, EC 4.1.99.22
  GTP + AH2 + S-adenosyl-L-methionine = (8S)-3',8-cyclo-7,8-dihydroguanosine 5'-triphosphate + 5'-deoxyadenosine + L-methionine + A + H(+) [RHEA:49576]
  Cofactors: [4Fe-4S] cluster
  Evidence for the pathway: by sequence model
Member: Cyclic pyranopterin monophosphate synthase, gene moaC (PSPPH_1122), UniProt Q48MI2, EC 4.6.1.17
  (8S)-3',8-cyclo-7,8-dihydroguanosine 5'-triphosphate = cyclic pyranopterin phosphate + diphosphate [RHEA:49580]
  Evidence for the pathway: by sequence model
